NuA4/Tip60 HAT complex 2

Organism: Homo sapiens

Subunits:
Actin-like protein 6A (ACTL6A, UniProt O96019). Involved in transcriptional activation and repression of select genes by chromatin remodeling (alteration of DNA-nucleosome topology). Required for maximal ATPase activity of SMARCA4/BRG1/BAF190A and for association of the SMARCA4/BRG1/BAF190A containing remodeling complex BAF with chromatin/nuclear matrix. Belongs to the neural progenitors-specific chromatin remodeling complex (npBAF complex) and is required for the proliferation of neural progenitors. During neural development a switch from a stem/progenitor to a post-mitotic chromatin remodeling mechanism occurs as neurons exit the cell cycle and become committed to their adult state. The transition from proliferating neural stem/progenitor cells to post-mitotic neurons requires a switch in subunit composition of the npBAF and nBAF complexes. As neural progenitors exit mitosis and differentiate into neurons, npBAF complexes which contain ACTL6A/BAF53A and PHF10/BAF45A, are exchanged for homologous alternative ACTL6B/BAF53B and DPF1/BAF45B or DPF3/BAF45C subunits in neuron-specific complexes (nBAF). The npBAF complex is essential for the self-renewal/proliferative capacity of the multipotent neural stem cells. The nBAF complex along with CREST plays a role regulating the activity of genes essential for dendrite growth (By similarity). Component of the NuA4 histone acetyltransferase (HAT) complex which is involved in transcriptional activation of select genes principally by acetylation of nucleosomal histones H4 and H2A. This modification may both alter nucleosome - DNA interactions and promote interaction of the modified histones with other proteins which positively regulate transcription. This complex may be required for the activation of transcriptional programs associated with oncogene and proto-oncogene mediated growth induction, tumor suppressor mediated growth arrest and replicative senescence, apoptosis, and DNA repair. NuA4 may also play a direct role in DNA repair when recruited to sites of DNA damage. Putative core component of the chromatin remodeling INO80 complex which is involved in transcriptional regulation, DNA replication and probably DNA repair.
Bromodomain-containing protein 8 (BRD8, UniProt Q9H0E9). May act as a coactivator during transcriptional activation by hormone-activated nuclear receptors (NR). Isoform 2 stimulates transcriptional activation by AR/DHTR, ESR1/NR3A1, RXRA/NR2B1 and THRB/ERBA2. At least isoform 1 and isoform 2 are components of the NuA4 histone acetyltransferase (HAT) complex which is involved in transcriptional activation of select genes principally by acetylation of nucleosomal histones H4 and H2A. This modification may both alter nucleosome - DNA interactions and promote interaction of the modified histones with other proteins which positively regulate transcription. This complex may be required for the activation of transcriptional programs associated with oncogene and proto-oncogene mediated growth induction, tumor suppressor mediated growth arrest and replicative senescence, apoptosis, and DNA repair. NuA4 may also play a direct role in DNA repair when recruited to sites of DNA damage. Component of a SWR1-like complex that specifically mediates the removal of histone H2A.Z/H2AFZ from the nucleosome.
Chromatin modification-related protein MEAF6 (MEAF6, UniProt Q9HAF1). Component of the NuA4 histone acetyltransferase complex which is involved in transcriptional activation of select genes principally by acetylation of nucleosomal histone H4 and H2A. This modification may both alter nucleosome - DNA interactions and promote interaction of the modified histones with other proteins which positively regulate transcription. Component of the HBO1 complex which has a histone H4-specific acetyltransferase activity, a reduced activity toward histone H3 and is responsible for the bulk of histone H4 acetylation in vivo. Component of the MOZ/MORF complex which has a histone H3 acetyltransferase activity.
DNA methyltransferase 1-associated protein 1 (DMAP1, UniProt Q9NPF5). Involved in transcription repression and activation. Its interaction with HDAC2 may provide a mechanism for histone deacetylation in heterochromatin following replication of DNA at late firing origins. Can also repress transcription independently of histone deacetylase activity. May specifically potentiate DAXX-mediated repression of glucocorticoid receptor-dependent transcription. Component of the NuA4 histone acetyltransferase (HAT) complex which is involved in transcriptional activation of select genes principally by acetylation of nucleosomal histones H4 and H2A. This modification may both alter nucleosome - DNA interactions and promote interaction of the modified histones with other proteins which positively regulate transcription. This complex may be required for the activation of transcriptional programs associated with oncogene and proto-oncogene mediated growth induction, tumor suppressor mediated growth arrest and replicative senescence, apoptosis, and DNA repair. NuA4 may also play a direct role in DNA repair when recruited to sites of DNA damage. Participates in the nuclear localization of URI1 and increases its transcriptional corepressor activity.
E1A-binding protein p400 (EP400, UniProt Q96L91), EC 3.6.4.-. Component of the NuA4 histone acetyltransferase complex which is involved in transcriptional activation of select genes principally by acetylation of nucleosomal histones H4 and H2A. This modification may both alter nucleosome - DNA interactions and promote interaction of the modified histones with other proteins which positively regulate transcription. May be required for transcriptional activation of E2F1 and MYC target genes during cellular proliferation. The NuA4 complex ATPase and helicase activities seem to be, at least in part, contributed by the association of RUVBL1 and RUVBL2 with EP400. May regulate ZNF42 transcription activity. Component of a SWR1-like complex that specifically mediates the removal of histone H2A.Z/H2AFZ from the nucleosome.
Enhancer of polycomb homolog 1 (EPC1, UniProt Q9H2F5). Component of the NuA4 histone acetyltransferase (HAT) complex which is involved in transcriptional activation of select genes principally by acetylation of nucleosomal histones H4 and H2A. This modification may both alter nucleosome - DNA interactions and promote interaction of the modified histones with other proteins which positively regulate transcription. This complex may be required for the activation of transcriptional programs associated with oncogene and proto-oncogene mediated growth induction, tumor suppressor mediated growth arrest and replicative senescence, apoptosis, and DNA repair. NuA4 may also play a direct role in DNA repair when directly recruited to sites of DNA damage.
Histone acetyltransferase KAT5 (KAT5, UniProt Q92993), EC 2.3.1.48. Catalytic subunit of the NuA4 histone acetyltransferase complex which is involved in transcriptional activation of select genes principally by acetylation of nucleosomal histones H4 and H2A. This modification may both alter nucleosome-DNA interactions and promote interaction of the modified histones with other proteins which positively regulate transcription. This complex may be required for the activation of transcriptional programs associated with oncogene and proto-oncogene mediated growth induction, tumor suppressor mediated growth arrest and replicative senescence, apoptosis, and DNA repair. NuA4 may also play a direct role in DNA repair when recruited to sites of DNA damage. Directly acetylates and activates ATM. In case of HIV-1 infection, interaction with the viral Tat protein leads to KAT5 polyubiquitination and targets it to degradation.
Inhibitor of growth protein 3 (ING3, UniProt Q9NXR8). Component of the NuA4 histone acetyltransferase (HAT) complex which is involved in transcriptional activation of select genes principally by acetylation of nucleosomal histones H4 and H2A. This modification may both alter nucleosome - DNA interactions and promote interaction of the modified histones with other proteins which positively regulate transcription. This complex may be required for the activation of transcriptional programs associated with oncogene and proto-oncogene mediated growth induction, tumor suppressor mediated growth arrest and replicative senescence, apoptosis, and DNA repair. NuA4 may also play a direct role in DNA repair when directly recruited to sites of DNA damage. Component of a SWR1-like complex that specifically mediates the removal of histone H2A.Z/H2AFZ from the nucleosome.
Mortality factor 4-like protein 1 (MORF4L1, UniProt Q9UBU8). Component of the NuA4 histone acetyltransferase (HAT) complex which is involved in transcriptional activation of select genes principally by acetylation of nucleosomal histones H4 and H2A. This modification may both alter nucleosome - DNA interactions and promote interaction of the modified histones with other proteins which positively regulate transcription. This complex may be required for the activation of transcriptional programs associated with oncogene and proto-oncogene mediated growth induction, tumor suppressor mediated growth arrest and replicative senescence, apoptosis, and DNA repair. The NuA4 complex ATPase and helicase activities seem to be, at least in part, contributed by the association of RUVBL1 and RUVBL2 with EP400. NuA4 may also play a direct role in DNA repair when directly recruited to sites of DNA damage. Also component of the mSin3A complex which acts to repress transcription by deacetylation of nucleosomal histones. Required for homologous recombination repair (HRR) and resistance to mitomycin C (MMC). Involved in the localization of PALB2, BRCA2 and RAD51, but not BRCA1, to DNA-damage foci.
Mortality factor 4-like protein 2 (MORF4L2, UniProt Q15014). Component of the NuA4 histone acetyltransferase complex which is involved in transcriptional activation of select genes principally by acetylation of nucleosomal histone H4 and H2A. This modification may both alter nucleosome - DNA interactions and promote interaction of the modified histones with other proteins which positively regulate transcription. This complex may be required for the activation of transcriptional programs associated with oncogene and proto-oncogene mediated growth induction, tumor suppressor mediated growth arrest and replicative senescence, apoptosis, and DNA repair. The NuA4 complex ATPase and helicase activities seem to be, at least in part, contributed by the association of RUVBL1 and RUVBL2 with EP400. NuA4 may also play a direct role in DNA repair when directly recruited to sites of DNA damage. Also component of the MSIN3A complex which acts to repress transcription by deacetylation of nucleosomal histones.
MRG/MORF4L-binding protein (MRGBP, UniProt Q9NV56). Component of the NuA4 histone acetyltransferase (HAT) complex which is involved in transcriptional activation of select genes principally by acetylation of nucleosomal histones H4 and H2A. This modification may both alter nucleosome - DNA interactions and promote interaction of the modified histones with other proteins which positively regulate transcription. This complex may be required for the activation of transcriptional programs associated with oncogene and proto-oncogene mediated growth induction, tumor suppressor mediated growth arrest and replicative senescence, apoptosis, and DNA repair. NuA4 may also play a direct role in DNA repair when recruited to sites of DNA damage.
RuvB-like 1 (RUVBL1, UniProt Q9Y265), EC 3.6.4.12. Possesses single-stranded DNA-stimulated ATPase and ATP-dependent DNA helicase (3' to 5') activity; hexamerization is thought to be critical for ATP hydrolysis and adjacent subunits in the ring-like structure contribute to the ATPase activity. Component of the NuA4 histone acetyltransferase complex which is involved in transcriptional activation of select genes principally by acetylation of nucleosomal histones H4 and H2A. This modification may both alter nucleosome - DNA interactions and promote interaction of the modified histones with other proteins which positively regulate transcription. This complex may be required for the activation of transcriptional programs associated with oncogene and proto-oncogene mediated growth induction, tumor suppressor mediated growth arrest and replicative senescence, apoptosis, and DNA repair. The NuA4 complex ATPase and helicase activities seem to be, at least in part, contributed by the association of RUVBL1 and RUVBL2 with EP400. NuA4 may also play a direct role in DNA repair when recruited to sites of DNA damage. Proposed core component of the chromatin remodeling INO80 complex which is involved in transcriptional regulation, DNA replication and probably DNA repair. Plays an essential role in oncogenic transformation by MYC and also modulates transcriptional activation by the LEF1/TCF1-CTNNB1 complex. Essential for cell proliferation. May be able to bind plasminogen at cell surface and enhance plasminogen activation.
RuvB-like 2 (RUVBL2, UniProt Q9Y230), EC 3.6.4.12. Possesses single-stranded DNA-stimulated ATPase and ATP-dependent DNA helicase (5' to 3') activity; hexamerization is thought to be critical for ATP hydrolysis and adjacent subunits in the ring-like structure contribute to the ATPase activity. Component of the NuA4 histone acetyltransferase complex which is involved in transcriptional activation of select genes principally by acetylation of nucleosomal histones H4 and H2A. This modification may both alter nucleosome - DNA interactions and promote interaction of the modified histones with other proteins which positively regulate transcription. This complex may be required for the activation of transcriptional programs associated with oncogene and proto-oncogene mediated growth induction, tumor suppressor mediated growth arrest and replicative senescence, apoptosis, and DNA repair. The NuA4 complex ATPase and helicase activities seem to be, at least in part, contributed by the association of RUVBL1 and RUVBL2 with EP400. NuA4 may also play a direct role in DNA repair when recruited to sites of DNA damage. Proposed core component of the chromatin remodeling INO80 complex which is involved in transcriptional regulation, DNA replication and probably DNA repair. Plays an essential role in oncogenic transformation by MYC and also modulates transcriptional activation by the LEF1/TCF1-CTNNB1 complex. May also inhibit the transcriptional activity of ATF2.
Transformation/transcription domain-associated protein (TRRAP, UniProt Q9Y4A5). Adapter protein, which is found in various multiprotein chromatin complexes with histone acetyltransferase activity (HAT), which gives a specific tag for epigenetic transcription activation. Component of the NuA4 histone acetyltransferase complex which is responsible for acetylation of nucleosomal histones H4 and H2A. Plays a central role in MYC transcription activation, and also participates in cell transformation by MYC. Required for p53/TP53-, E2F1- and E2F4-mediated transcription activation. Also involved in transcription activation mediated by the adenovirus E1A, a viral oncoprotein that deregulates transcription of key genes. Probably acts by linking transcription factors such as E1A, MYC or E2F1 to HAT complexes such as STAGA thereby allowing transcription activation. Probably not required in the steps following histone acetylation in processes of transcription activation. May be required for the mitotic checkpoint and normal cell cycle progression. Component of a SWR1-like complex that specifically mediates the removal of histone H2A.Z/H2AFZ from the nucleosome.
Vacuolar protein sorting-associated protein 72 homolog (VPS72, UniProt Q15906). Could be a DNA-binding transcriptional regulator. May be involved in chromatin modification and remodeling.
YEATS domain-containing protein 4 (YEATS4, UniProt O95619). Component of the NuA4 histone acetyltransferase (HAT) complex which is involved in transcriptional activation of select genes principally by acetylation of nucleosomal histones H4 and H2A. This modification may both alter nucleosome - DNA interactions and promote interaction of the modified histones with other proteins which positively regulate transcription. This complex may be required for the activation of transcriptional programs associated with oncogene and proto-oncogene mediated growth induction, tumor suppressor mediated growth arrest and replicative senescence, apoptosis, and DNA repair. NuA4 may also play a direct role in DNA repair when recruited to sites of DNA damage.